Organism: Hydrogenobaculum sp. (strain Y04AAS1)

Sub-pathway: thiamine phosphate from 4-amino-2-methyl-5-diphosphomethylpyrimidine and 4-methyl-5-(2-phosphoethyl)-thiazole
Step 1 of 1: Thiamine-phosphate synthase, gene thiE (HY04AAS1_1566), UniProt B4U6B2, EC 2.5.1.3
  2-[(2R,5Z)-2-carboxy-4-methylthiazol-5(2H)-ylidene]ethyl phosphate + 4-amino-2-methyl-5-(diphosphooxymethyl)pyrimidine + 2 H(+) = thiamine phosphate + CO2 + diphosphate [RHEA:47844]
  2-(2-carboxy-4-methylthiazol-5-yl)ethyl phosphate + 4-amino-2-methyl-5-(diphosphooxymethyl)pyrimidine + 2 H(+) = thiamine phosphate + CO2 + diphosphate [RHEA:47848]
  4-methyl-5-(2-phosphooxyethyl)-thiazole + 4-amino-2-methyl-5-(diphosphooxymethyl)pyrimidine + H(+) = thiamine phosphate + diphosphate [RHEA:22328]
  Cofactors: Mg(2+)
  Evidence for the pathway: by sequence model

Pathway: thiamine diphosphate biosynthesis (cofactor biosynthesis) in Hydrogenobaculum sp. (strain Y04AAS1).
